Organism: Pseudomonas aeruginosa UCBPP-PA14
EC: 1.2.1.8
Copies in the complex: 4

Function:
Involved in the biosynthesis of the osmoprotectant glycine betaine. Catalyzes the reversible oxidation of betaine aldehyde to the corresponding acid.

Reactions catalysed:
Succinic acid semialdehyde + Water + NADP => NADPH + 2 Hydrogen Ion + Succinic acid
Succinic acid semialdehyde + NAD + Water => Succinic acid + NADH + 2 Hydrogen Ion

Enzyme or complex:  succinate-semialdehyde dehydrogenase (NADP+) (NAD/NADP-dependent betaine aldehyde dehydrogenase, betB, UniProt Q02DY9)